# MdcY regulon

Organism: Rhodoferax ferrireducens DSM 15236
Source: RegPrecise 3
Regulator type: Transcription factor
Size: 11 genes in 2 operons
Method: comparative genomics reconstruction; positions are relative to the first gene's start codon

Regulated operons:
Operon mdcY
  Sites: ATGTATACAT at -90 (score 4.6); TTGCATACCA at -25 (score 3.8)
  mdcY (Rfer_1839): Transcriptional regulator of malonate metabolism, GntR family
Operon matP-matQ-matM-mdcA-mdcC-mdcD-mdcE-mdcG-mdcB-mdcH
  Sites: TGGTATGCAA at -160 (score 3.8); ATGTATACAT at -95 (score 4.6)
  matP (Rfer_1840): TRAP malonate transporter, periplasmic subunit
  matQ (Rfer_1841): TRAP malonate transporter, small permease subunit
  matM (Rfer_1842): TRAP malonate transporter, large permease subunit
  mdcA (Rfer_1843): Malonate decarboxylase, alpha subunit
  mdcC (Rfer_1844): Malonate decarboxylase delta subunit, acyl-carrier protein
  mdcD (Rfer_1845): Malonate decarboxylase, beta subunit
  mdcE (Rfer_1846): Malonate decarboxylase gamma subunit
  mdcG (Rfer_1847): holo-ACP synthase, malonate decarboxylase-specific
  mdcB (Rfer_1848): Triphosphoribosyl-dephospho-CoA synthetase (EC 2.7.8.25)
  mdcH (Rfer_1849): Malonyl CoA acyl carrier protein transacylase (EC 2.3.1.39)

Biological process: Malonate metabolism
Regulator family: GntR/Others
Regulator locus tag: Rfer_1839
Regulog: MdcY - Comamonadaceae
